Left side:
- N(1)-methylpseudouridine(1248) in human 18S rRNA: GENERIC:11639; reactive part N(1)-methylpseudouridine 5'-phosphate residue (CHEBI:74890)
- S-adenosyl-L-methionine [S-adenosyl-L-methionine zwitterion]: CHEBI:59789; formula C15H23N6O5S, charge 1; SMILES C[S+](CC[C@H]([NH3+])C(=O)[O-])C[C@H]1O[C@@H](n2cnc3c(N)ncnc32)[C@H](O)[C@@H]1O
Right side:
- N(1)-methyl-N(3)-[(3S)-3-amino-3-carboxypropyl]pseudouridine(1248) in human 18S rRNA: GENERIC:16308; reactive part N(1)-methyl-N(3)-[(3S)-3-amino-3-carboxypropyl]-pseudouridine residue (CHEBI:146234, position 1248)
- S-methyl-5'-thioadenosine [5'-S-methyl-5'-thioadenosine]: CHEBI:17509; formula C11H15N5O3S, charge 0; SMILES CSC[C@H]1O[C@@H](n2cnc3c(N)ncnc32)[C@H](O)[C@@H]1O
- H(+) [hydron]: CHEBI:15378; formula H, charge 1; SMILES [H+]
Reaction SMILES (left to right): *O[C@H]1[C@@H](O)[C@H](C2=CN(C)C(=O)NC2=O)O[C@@H]1COP(*)(=O)[O-].C[S+](CC[C@H]([NH3+])C(=O)[O-])C[C@H]1O[C@@H](N2C=NC3=C2N=CN=C3N)[C@H](O)[C@@H]1O>>*O[C@H]1[C@@H](O)[C@H](C2=CN(C)C(=O)N(CC[C@H]([NH3+])C(=O)[O-])C2=O)O[C@@H]1COP(*)(=O)[O-].CSC[C@H]1O[C@@H](N2C=NC3=C2N=CN=C3N)[C@H](O)[C@@H]1O.[H+]
Status: approved, chemically balanced.

Enzymes curated in Swiss-Prot (2 proteins, 2 organisms):
- Homo sapiens (Human): TSR3, 18S rRNA aminocarboxypropyltransferase (Q9UJK0; physiological direction left-to-right; curator inference; PMID:27084949)
- Mus musculus (Mouse): Tsr3, 18S rRNA aminocarboxypropyltransferase (Q5HZH2; physiological direction left-to-right; by similarity)

Literature: PMID:27084949

These participants make up RHEA:63292: N(1)-methylpseudouridine(1248) in human 18S rRNA + S-adenosyl-L-methionine = N(1)-methyl-N(3)-[(3S)-3-amino-3-carboxypropyl]pseudouridine(1248) in human 18S rRNA + S-methyl-5'-thioadenosine + H(+)
Gene Ontology function: GO:0106388 rRNA small subunit aminocarboxypropyltransferase activity
Specific form of: an N(1)-methylpseudouridine in rRNA + S-adenosyl-L-methionine = N(1)-methyl-N(3)-[(3S)-3-amino-3-carboxypropyl]pseudouridine in rRNA + S-methyl-5'-thioadenosine + H(+) (RHEA:63296)
General form of 1 reaction(s):
- soyasapogenol A + UDP-alpha-D-glucuronate = soyasapogenol A 3-O-beta-D-glucuronate + UDP + H(+) (RHEA:31479)
